Automatic matches of the figure's words to Homo sapiens gene names (unchecked): COMP, TLR3, CYLD, MLKL, PGAM5, FADD

Caption: Cell death pathway in tumor cells. If RNAs possess an RNase‐resistant stem structure, they are stably incorporated into endosomes of tumor cells. They are captured by Toll‐like receptor 3 (TLR3) in the endosome and evoke activation of the receptor‐interacting protein kinase (RIP)1/3 cell death pathways. In some tumor cells, two cell death pathways are activated as in macrophages: caspase 8‐dependent and ‐independent pathways. The two pathways are schematically illustrated. Apoptosis or necroptosis occurs through the presence or absence of the function of caspase 8. The latter involves the scission of mitochondria and oxidative stress. cFLIP, cellular FLICE (FADD‐like IL‐1β‐converting enzyme)‐inhibitory protein; cIAP, cellular inhibitor of apoptosis protein 1; CYLD, tumor suppressor cylindromatosis; DISC, death‐inducing signaling complex; DAMPs, damage‐associated molecular patterns; FADD, Fas‐associated death domain protein; MLKL, Mixed lineage kinase domain‐like; NSA, necrosulfonamide; PGAM5, phosphoglycerate mutase family member 5; polyI:C, polyinosinic–polycytidylic acid; ROS, reactive oxygen species; TICAM‐1, TLR adaptor molecule‐1.
Paper: Adjuvant for vaccine immunotherapy of cancer – focusing on Toll‐like receptor 2 and 3 agonists for safely enhancing antitumor immunity. Tsukasa Seya, et al. Cancer Sci. 2015 Dec;106(12):1659-1668. PMC4714660, Figure 4
Pathway figure: Cell death pathway in tumor cells
